MNXR106606: Formaldehyde dismutase

Reaction: 2 formaldehyde (MNXM1364673) + H2O (WATER) = H(+) (MNXM1) + formate (MNXM39) + methanol (MNXM729799)
Mass and charge balanced.
Compounds:
- formaldehyde (MNXM1364673; chebi:16842), CH2O, charge 0, SMILES [H]C([H])=O
- H2O (WATER; mnx:WATER), H2O, charge 0, SMILES [H]O[H]
- H(+) (MNXM1; mnx:PROTON), H, charge 1, SMILES [H+]
- formate (MNXM39; chebi:15740), CHO2, charge -1, SMILES [H]C(=O)[O-]
- methanol (MNXM729799; chebi:17790), CH4O, charge 0, SMILES [H]OC([H])([H])[H]
EC numbers: 1.2.98.1 (formaldehyde dismutase); 1.2.99.4 (Transferred entry: 1.2.98.1)

The same reaction in each source database:
- BiGG FALDM (Formaldehyde dismutase): Formate + H+ + Methanol = 2 Formaldehyde + H2O H2O
- KEGG R00614 (formaldehyde:formaldehyde oxidoreductase): 2 Formaldehyde + H2O <=> Formate + Methanol
- MetaCyc RXN-11453: 2 formaldehyde + H2O => methanol + formate + H+
- Rhea 19221: 2 formaldehyde + H2O = methanol + formate + H(+)
- ModelSEED rxn00435 (Formaldehyde:formaldehyde oxidoreductase; R00614; aldehyde dismutase; cannizzanase; formaldehyde dismutase; formaldehyde:formaldehyde oxidoreductase): H2O + 2 Formaldehyde = Formate + H+ + Methanol
